# Obinutuzumab (USAN/INN)
KEGG drug D09321
Also called: Obinutuzumab (genetical recombination) (JAN); Gazyva (TN)

Properties:
- Formula: C6512H10060N1712O2020S44
- Exact mass: 145972.4812
- Mol weight: 146062.75
- Type: Monoclonal antibody

Efficacy:
- Antineoplastic, Anti-CD20 antibody

Diseases:
- Chronic lymphocytic leukemia
- Follicular lymphoma

Targets:
- CD20

Pathways of the targets:
- Hematopoietic cell lineage (hsa04640)

Classification:
- Anatomical Therapeutic Chemical (ATC) classification > L ANTINEOPLASTIC AND IMMUNOMODULATING AGENTS > L01 ANTINEOPLASTIC AGENTS > L01F MONOCLONAL ANTIBODIES AND ANTIBODY DRUG CONJUGATES > L01FA CD20 (Clusters of Differentiation 20) inhibitors > L01FA03 Obinutuzumab
- USP drug classification > Antineoplastics > Monoclonal Antibody/Antibody-Drug Conjugate > Obinutuzumab
- Therapeutic category of drugs in Japan > 4  Agents affecting cellular function > 42  Antineoplastics > 429  Miscellaneous > 4291  Other Antitumors
- Target-based classification of drugs > Cell surface molecules and ligands > Other cell surface molecules > CD molecules > CD20
- New drug approvals in the USA [br08319.html] > New molecular entities and new therapeutic biological products
- New drug approvals in Europe [br08329.html] > European public assessment reports (EPAR) authorised medicine
- New drug approvals in Japan [br08318.html] > Drugs with new active ingredients
- New drug approvals in the USA, Europe and Japan [br08328.html] > Approval dates by FDA, EMA and PMDA
- Pharmacogenomic biomarkers [br08341.html] > Somatic variations in targeted cancer therapies

Comment:
- Therapeutic category: 4291
- ATC code: L01FA03
- Product: D09321<JP/US>

Cross-references:
- CAS: 949142-50-1
- PubChem: 96026001
